# 12oxoLTB4 (made or released through PTGR1)
Organism: Homo sapiens

Receptors in cell-cell communication lists:
1. LTB4R (Leukotriene B4 receptor 1): listed by CellChatDB v2; 12oxoLTB4 signalling; non-protein signaling; PMID 33037399
2. LTB4R2 (Leukotriene B4 receptor 2): listed by CellChatDB v2; 12oxoLTB5 signalling; non-protein signaling; PMID 33037400